MK, mevalonate kinase (Arabidopsis thaliana)

Lipid-related gene in the LIPID MAPS Proteome Database (LMP010624). Gene ID 832804. UniProt P46086.

Synonyms: F21A20.160; F21A20_160; mevalonate kinase; MEVALONATE KINASE; MK; MVK
Alternate names: mevalonate kinase
EC Number: 2.7.1.36
Catalytic Activity: ATP + (R)-mevalonate = ADP + (R)-5- phosphomevalonate.
Enzyme Regulation: Its activity is inhibited in vitro by geranyl pyrophosphate (GPP) and farnesyl pyrophosphate (FPP) that bind competitively at the ATP-binding site on the enzyme.
Pathway: Isoprenoid biosynthesis; isopentenyl diphosphate biosynthesis via mevalonate pathway; isopentenyl diphosphate from (R)-mevalonate: step 1/3.
Similarity: Belongs to the GHMP kinase family. Mevalonate kinase subfamily. {ECO:0000305}.
Subcellular Location: Cytoplasm {ECO:0000305}.
KEGG pathways: Peroxisome; Terpenoid backbone biosynthesis
Reactome pathways: Cholesterol biosynthesis
GO function: ATP binding (IEA); mevalonate kinase activity (IGI)
GO process: isopentenyl diphosphate biosynthetic process, mevalonate pathway (IEA); sterol biosynthetic process (IEA)
GO component: cytosol (IDA)
Domains: GHMP kinase N-terminal domain; GHMP kinase, ATP-binding, conserved site; GHMP kinase, C-terminal domain; Mevalonate kinase; Mevalonate/galactokinase; Ribosomal protein S5 domain 2-type fold; Ribosomal protein S5 domain 2-type fold, subgroup